Relations of Homo sapiens CSNK1G3 in HumanCyc, through Pathway Commons
The pairs below are inferred automatically from reactions and complexes. Any citations are for those, not for the pair itself.

CSNK1G3 catalyses a step that follows the step catalysed by OGA [PMID 11788610].